Protein SCO2 homolog, mitochondrial (gene SCO2, UniProt A6H784, BMDBP01928)

Organism: Bos taurus
Type: enzyme
General function: Involved in copper ion binding
Specific function: Copper metallochaperone essential for the synthesis and maturation of cytochrome c oxidase subunit II (MT-CO2/COX2). Involved in transporting copper to the Cu(A) site on MT-CO2/COX2. Also acts as a thiol-disulfide oxidoreductase to regulate the redox state of the cysteines in SCO1 during maturation of MT-CO2/COX2.

Associated metabolites:
Copper